MNXR195058: reaction in the MetaNetX namespace

Reaction: CO2 + ethanolamine = H(+) + D-serine
Mass and charge balanced.
EC numbers: 4.1.1

The same reaction in each source database:
- SABIO-RK 15657: D-Serine = CO2 + Ethanolamine
